SEED subsystem: Photorespiration (oxidative C2 cycle)

Subsystem still under construction. It has been created by Andreas Weber, whose exquisite contribution we gratefully acknowledge; it is currently being curated by SvetaG.

Photorespiration (oxidative photosynthetic C2 cycle) is a salvage pathway for 2-phosphoglycolate (2-PG), the product of the oxygenase activity of ribulose 1,5-bisphosphate carboxylase/oxygenase (RubisCO), to the Calvin cycle intermediate phosphoglycerate. Photorespiration is a light-dependent process reminiscent of mitochondrial respiration regarding its gas exchange, because O2 is taken up and CO2 released (reviewed in Reumann and Weber, 2006).

In plants this pathway is highly compartmentalized and involves reactions in chloroplasts, peroxisomes, and mitochondria (see diagram). The H2O2-producing enzyme glycolate oxidase, catalase, and several aminotransferases of the photorespiratory cycle are located in peroxisomes, with catalase representing the major constituent of the peroxisomal matrix in photosynthetic tissues. Identification of all the enzymes involved in this process has recently been completed, but very little is known still about the metabolite transporters for the exchange of photorespiratory intermediates between the organelles involved, and about the regulation of this pathway (Reumann and Weber, 2006). In brief, the photorespiratory reactions first continue in the chloroplast stroma by dephosphorylation of 2-PG catalyzed by phosphoglycolate phosphatase (PGP). Glycolate diffuses into the matrix of peroxisomes, where it is oxidized to glyoxylate by glycolate oxidase (GOX) concomitant with the production of hydrogen peroxide (H2O2). Glyoxylate is transaminated by two aminotransferases, Ser:glyoxylate and Glu:glyoxylate aminotransferase (SGT and GGT), which ideally cooperate at a 1:1 stoichiometry. The resulting Gly is the substrate of two mitochondrial enzymes: Glycine decarboxylase (GDC) decomposes the amino acid to CO2, NH3, and NADH and transfers a C1 unit to 5,10-methylene tetrahydrofolate (THF). Serine hydroxymethyl transferase (SHMT) attaches this methylene unit to the second Gly molecule to produce Ser. Serine diffuses back to leaf peroxisomes, where the amino group is removed by SGT to yield hydroxypyruvate, which is reduced by NADH provided by peroxisomal malate dehydrogenase (pMDH) to form glycerate. Stromal glycerate kinase (GLYK) catalyzes the final phosphorylation step of the photorespiratory cycle to produce the Calvin cycle intermediate 3-PGA (from Reumann and Weber, 2006).

AUXILIARY ROLES: Gln synthase and Fd-dependent Glu synthase (GOGAT) are included in this SS due to their function in re-assimilation of photorespiratory ammonia generated by Glycine decarboxylase; pMDH provides reducing equivalents, imported into leaf peroxisomes in the form of malate.

In cyanobacteria photorespiratory 2-phosphoglycolate metabolism is not yet clear, but it appears that in these organisms phosphoglycolate is metabolized by the cooperative action of plant-like C2 cycle and the bacterial-type glycerate pathway (Eisenhut et al., 2006). SS under construction

References

1. S. Reumann, Andreas P.M. Weber. 2006. Plant peroxisomes respire in the light: Some gaps of the photorespiratory C2 cycle have become filled—Others remain. Biochimica et Biophysica Acta 1763 (2006) 1496 – 1510
2. Eisenhut et al., M. Hagemann. 2006. The Plant-Like C2 Glycolate Cycle and the Bacterial-Like Glycerate Pathway Cooperate in Phosphoglycolate Metabolism in Cyanobacteria. Plant Physiology, 142:333–342
3. Boldt R, Edner C, Kolukisaoglu U, Hagemann M, Weckwerth W, Wienkoop S, Morgenthal K, Bauwe H. 2005. D-glycerate 3-kinase, the last unknown enzyme in the photorespiratory cycle in Arabidopsis, belongs to a novel kinase family. Plant Cell, 17(8):2413-20.
4. Igarashi D, Miwa T, Seki M, Kobayashi M, Kato T, Tabata S, Shinozaki K, Ohsumi C. 2003. Identification of photorespiratory glutamate:glyoxylate aminotransferase (GGAT) gene in Arabidopsis. Plant J, 33(6):975-87.
5. Voll LM, Jamai A, Renne P, Voll H, McClung CR, Weber AP. 2006. The photorespiratory Arabidopsis shm1 mutant is deficient in SHM1. Plant Physiol, 140(1):59-66